Organism: Roseiflexus sp. RS-1
Source: RegPrecise 3
Regulator type: RNA regulatory element
Size: 2 genes in 1 operons
Method: comparative genomics reconstruction; positions are relative to the first gene's start codon

Regulated operons:
- RoseRS_0111-thrS. Element: TCCGTTTGCGTTGAC... at -288 (score 80.9). Genes: RoseRS_0111: hypothetical protein; thrS (RoseRS_0110): Threonyl-tRNA synthetase (EC 6.1.1.3).

Regulon: T-box(Thr) regulon
Biological process: Amino acid metabolism
Effector: Thr-tRNA
Regulator family: RF00230
Regulog: T-box(Thr) - Chloroflexia
